Pathway figure: Carbon source utilization by five Shewanella strains
Paper: Large-Scale Comparative Phenotypic and Genomic Analyses Reveal Ecological Preferences of Shewanella Species and Identify Metabolic Pathways Conserved at the Genus Level   . Jorge L. M. Rodrigues, et al. Appl Environ Microbiol. 2011 Aug;77(15):5352-5360. PMC3147445, F2
Candidate Homo sapiens genes, from OCR of the figure and alias matching: UBR5

Caption: Carbon source utilization by five Shewanella strains. The substrates and their entry points into central metabolism via key metabolic intermediates are shown. Substrates utilized by all five strains are highlighted in bold. Abbreviations: PP, pentose phosphate pathway; EDD, Entner-Doudoroff pathway; TCA, tricarboxylic acid pathway; G6P, glucose-6-phosphate; GA3P, glyceraldehyde-3-phosphate; PYR, pyruvate; AcCoA, acetyl-coenzyme A.
